Pathway: 5-phospho-alpha-D-ribose 1-diphosphate biosynthesis
Organism: Saccharolobus solfataricus (strain ATCC 35092 / DSM 1617 / JCM 11322 / P2) (Sulfolobus solfataricus)

Class: Metabolic intermediate biosynthesis

Sub-pathway: 5-phospho-alpha-D-ribose 1-diphosphate from D-ribose 5-phosphate (route I)
Step 1 of 1: Ribose-phosphate pyrophosphokinase, gene prs (SSO1045), UniProt Q97Z86, EC 2.7.6.1
  D-ribose 5-phosphate + ATP = 5-phospho-alpha-D-ribose 1-diphosphate + AMP + H(+) [RHEA:15609]
  Cofactors: Mg(2+)
  Location: Cytoplasm
  Evidence for the pathway: by sequence model
